MNXR204853: reaction in the MetaNetX namespace

Reaction: D-glucuronate + des-isopropyl-dihydro-fluvastatin-tetranor + H(+) = des-isopropyl-dihydro-fluvastatin-tetranor-glucuronide + H2O
Mass and charge balanced.

The same reaction in each source database:
- VMH FVSTETGLU_GLCAASE: Water + des-isopropyl-dihydro-fluvastatin-tetranor-glucuronide => D-glucuronate + des-isopropyl-dihydro-fluvastatin-tetranor
- VMH FVSTETGLU_GLCAASEe: Water + des-isopropyl-dihydro-fluvastatin-tetranor-glucuronide => D-glucuronate + des-isopropyl-dihydro-fluvastatin-tetranor
- VMH FVSTETGLU_GLCAASEepp: Water + des-isopropyl-dihydro-fluvastatin-tetranor-glucuronide => D-glucuronate + des-isopropyl-dihydro-fluvastatin-tetranor
